MNXR166216: reaction in the MetaNetX namespace

Reaction: (2E)-octenedioyl-CoA (MNXM145961) + H2O (WATER) = (3S)-hydroxyoctanedioyl-CoA (MNXM146017)
Mass and charge balanced.
Compounds:
- (2E)-octenedioyl-CoA (MNXM145961; chebi:76330), C29H41N7O19P3S, charge -5, SMILES CC(C)(COP(=O)([O-])OP(=O)([O-])OC[C@H]1O[C@@H](N2C=NC3=C2N=CN=C3N)[C@H](O)[C@@H]1OP(=O)([O-])[O-])[C@@H](O)C(=O)NCCC(=O)NCCSC(=O)/C=C/CCCCC(=O)[O-]
- H2O (WATER; mnx:WATER), H2O, charge 0, SMILES [H]O[H]
- (3S)-hydroxyoctanedioyl-CoA (MNXM146017; chebi:76333), C29H43N7O20P3S, charge -5, SMILES CC(C)(COP(=O)([O-])OP(=O)([O-])OC[C@H]1O[C@@H](N2C=NC3=C2N=CN=C3N)[C@H](O)[C@@H]1OP(=O)([O-])[O-])[C@@H](O)C(=O)NCCC(=O)NCCSC(=O)C[C@@H](O)CCCCC(=O)[O-]

The same reaction in each source database:
- Rhea 22532: (2E)-octenedioyl-CoA + H2O = (3S)-hydroxyoctanedioyl-CoA
